MNXR174284: inositol-3,4-bisphosphate 4-phosphatase

Reaction: 1-PHOSPHATIDYL-1D-MYO-INOSITOL-34-BISPH + H2O = CPD-177 + phosphate
Mass and charge balanced.
Compounds:
- 1-PHOSPHATIDYL-1D-MYO-INOSITOL-34-BISPH (MNXM453136; seedM:cpd21782), C11H14O19P3*2, charge -5, SMILES [*]C(=O)OC[C@H](COP(=O)([O-])O[C@H]1[C@H](O)[C@@H](O)[C@H](OP(=O)([O-])[O-])[C@@H](OP(=O)([O-])[O-])[C@H]1O)OC([*])=O
- H2O (WATER; mnx:WATER), H2O, charge 0, SMILES [H]O[H]
- CPD-177 (MNXM507025; seedM:cpd24354), C11H15O16P2*2, charge -3, SMILES [*]C(=O)OC[C@H](COP(=O)([O-])O[C@@H]1[C@H](O)[C@H](OP(=O)([O-])[O-])[C@@H](O)[C@H](O)[C@H]1O)OC([*])=O
- phosphate (MNXM9; chebi:43474), HO4P, charge -2, SMILES [H]OP(=O)([O-])[O-]
EC numbers: 3.1.3.66 (phosphatidylinositol-3,4-bisphosphate 4-phosphatase)

The same reaction in each source database:
- ModelSEED rxn17855 (inositol-3,4-bisphosphate 4-phosphatase; 1-phosphatidyl-1D-myo-inositol-3,4-bisphosphate 4-phosphohydrolase; 3.1.3.66-RXN.c; D-myo-inositol-3,4-bisphosphate 4-phosphohydrolase; inositol polyphosphate 4-phosphatase; inositol polyphosphate 4-phosphatase type II; phosphatidylinositol-3,4-bisphosphate 4-phosphatase; phosphoinositide 4-phosphatase): H2O + 1-PHOSPHATIDYL-1D-MYO-INOSITOL-34-BISPH = Phosphate + CPD-177
